# Glucosylceramide
KEGG glycan G10238
Also called: Glucocerebroside; GlcCer; (Glc)1 (Cer)1

Properties:
  Mass: 162.1 (Cer)
  Composition: (Glc)1 (Cer)1

Reactions:
  Lactosylceramide + H2O <=> Glucosylceramide + D-Galactose (R06099, EC 3.2.1.23)
  UDP-D-glucose + N-Acylsphingosine <=> UDP + Glucosylceramide (R06275, EC 2.4.1.80)
  Glucosylceramide + UDP-D-galactose <=> Lactosylceramide + UDP (R06276, EC 2.4.1.274)

Networks:
  Sphingolipid degradation (nt06014)
  Lysosome (nt06551)

Classification:
  Lipids > SP  Sphingolipids > SP05 Neutral glycosphingolipids > SP0501 Simple Glc series

Comment:
  Same as: C01190

Cross-references:
  CCSD
  1350 1396 5496 5720 6230 7434 10019 10044 10279 11309 11372 11625 12035 15488 15579 15582 16866 17966 19338 21308 24059 24072 24314 24967 25037 25489 26177 26734 29094 29268 29592 30837 31751 31973 32044 32210 32527 32672 32734 32889 33183 33462 33535 33587 33624 33672 33786 33896 33977 35065 35314 35553 35556 35593 35947 36160 36456 36461 36642 36647 36656 36760 36980 36987 36989 37060 37070 37091 37241 37563 37669 37837 38090 38112 39380 39584 39585 39588 39589 39783 39983 40062 40780 40847 41230 41867 41901 41924 42402 42663 42914 43793 43827 44036 44064 44082 44107 44234 44753 44905 44990 45298 46399 46800 46906 47421 47555 47590 47595 47630 47698 47718 47735 47747 47833 47856 47913 48180 48192 48202 48250 48375 48503 48520 48567 48569 48571 48599 48605 48834 49323 49444 49509 50167 50269 50524
  GlyTouCan: G71142DF
  LIPIDMAPS: LMSP0501AA00
